Possible Homo sapiens genes, matched automatically to the figure's text: RAB1A, ULK1, MTOR, MIR155, ATG5

Caption: Inhibition of autophagy and role of miRNA in progression of TB. Illustrated that Autophagy in mycobacterial infection. ATGs help cells recognize nutritional or infection signals via the AMPK/mTOR pathway, activate the ULK1 complex, and recruit LC3-II to the phagophore. The phagophore, comprising LC3-II, forms an autophagosome that encloses bacteria, cytosolic organelles, and macromolecules. The autophagosome unites with the lysosome to breakdown cargo as an autophagolysosome. Thus, autophagy targeting mycobacteria involves signal induction, nucleation, growth, and fusion, which are controlled by host and bacterial stimuli. Various miRNAs inhibit the autophagy initiation, expansion, and fusion to enhance the MTB survival (Li et al., 2025). PE_PGRS proteins help MTB bacteria attach to RablA during infection. Inhibition of Ulk1 complex translocation to the preautophagosome by PE_PGRS and RablA reduces autophagy (Strong et al., 2021). DC - Dendritic cells
Paper: Functional analysis of distinct factors linked to the development of latent to active tuberculosis. Karthikeyan Sundaram, et al. Front Cell Infect Microbiol. 2026 Jan 28;16(NA). PMC12891207, F1
Pathway figure: Inhibition of autophagy and role of miRNA in progression of TB
